cantharidic acid
Homo sapiens, Comparative Toxicogenomics Database, MeSH C000626960

Cantharidic acid results in increased cleavage of protein:
- CASP3, CASP8, CASP9, PARP1 (PMID 29159945)

Cantharidic acid results in increased phosphorylation of protein:
- MAPK1, MAPK3 (PMID 29159945)
- MAPK8, MAPK9 (PMID 29345422)

Cantharidic acid results in decreased phosphorylation of protein:
- MAPK1, MAPK3 (PMID 29345422)

Interactions in context:
- SB 203580 inhibits the reaction [cantharidic acid results in increased cleavage of CASP3 protein] (PMID 29159945, 31916385)
- SB 203580 inhibits the reaction [cantharidic acid results in increased cleavage of CASP8 protein] (PMID 29159945, 31916385)
- SB 203580 inhibits the reaction [cantharidic acid results in increased cleavage of CASP9 protein] (PMID 29159945, 31916385)
- U 0126 inhibits the reaction [cantharidic acid results in increased phosphorylation of MAPK1 protein] (PMID 29159945)
- U 0126 inhibits the reaction [cantharidic acid results in increased phosphorylation of MAPK3 protein] (PMID 29159945)

Effects on cell and tissue processes:
- cantharidic acid results in increased negative regulation of cell population proliferation, in HL-60 Cells (PMID 29345422)
- cantharidic acid results in increased negative regulation of cell population proliferation, in Hepatocytes, Cell Line, Tumor (PMID 29159945)
- [Protein Kinase Inhibitors results in increased negative regulation of JUN kinase activity] inhibits the reaction [cantharidic acid results in increased cleavage of CASP3 protein], in HL-60 Cells (PMID 29345422)
- [Protein Kinase Inhibitors results in increased negative regulation of JUN kinase activity] inhibits the reaction [cantharidic acid results in increased cleavage of CASP8 protein], in HL-60 Cells (PMID 29345422)
- [Protein Kinase Inhibitors results in increased negative regulation of JUN kinase activity] inhibits the reaction [cantharidic acid results in increased cleavage of CASP9 protein], in HL-60 Cells (PMID 29345422)
- cantharidic acid results in increased positive regulation of apoptotic process, in HL-60 Cells (PMID 29345422)
- cantharidic acid results in increased positive regulation of apoptotic process, in Hepatocytes, Cell Line, Tumor (PMID 29159945)
- cantharidic acid results in increased positive regulation of apoptotic process, in Nasopharynx, Cell Line, Tumor (PMID 31916385)
- SB 203580 inhibits the reaction [cantharidic acid results in increased positive regulation of apoptotic process], in Hepatocytes, Cell Line, Tumor (PMID 29159945)
- cantharidic acid results in increased positive regulation of cysteine-type endopeptidase activity involved in execution phase of apoptosis, in Nasopharynx, Cell Line, Tumor (PMID 31916385)
- cantharidic acid results in increased positive regulation of JNK cascade, in HL-60 Cells (PMID 29345422)
- cantharidic acid results in increased positive regulation of JNK cascade, in Hepatocytes, Cell Line, Tumor (PMID 29159945)
- cantharidic acid results in increased positive regulation of p38MAPK cascade, in HL-60 Cells (PMID 29345422)
- cantharidic acid results in increased positive regulation of p38MAPK cascade, in Hepatocytes, Cell Line, Tumor (PMID 29159945)
- cantharidic acid results in increased regulation of cell cycle, in Hepatocytes, Cell Line, Tumor (PMID 29159945)
